Presence of Androgen Receptor Variant in Neuronal Lipid Rafts
Presence of Androgen Receptor Variant in Neuronal Lipid Rafts. Jo Garza-Contreras, et al. eNeuro. 2017 Jul-Aug;4(4):ENEURO.0109-17.2017. PMC5575139, F8

Model. Caveolae lipid rafts are flask-shaped invaginations made up of caveolin (purple) and flotillin (blue) proteins that function by organizing signaling complexes in the plasma membrane. Proteins present in caveolae include AR45. Furthermore, AR45 proteins interact with Gαq and Gαo proteins, which are involved in modulating intracellular calcium levels. Gαq can increase intracellular calcium release via the PLC/IP3 pathway, whereas Gαo can inhibit intracellular calcium. PLC, phospholipase C, IP3: inositol trisphosphate.
